Proposed function of AtACBP1 in the wax and cutin synthesis pathway
Arabidopsis membrane-associated acyl-CoA-binding protein ACBP1 is involved in stem cuticle formation. Yan Xue, et al. J Exp Bot. 2014 Oct;65(18):5473-5483. PMC4157719, F8

Proposed function of AtACBP1 in the wax and cutin synthesis pathway. The broad range of wax species altered in the acbp1 mutant stem implies that the function of AtACBP1 in wax biosynthesis lies upstream in the pathway, involving VLCFA elongation (1). AtACBP1 may participate in general stem wax biosynthesis and could affect both the decarbonylation and acyl reduction pathways (2, 3). Changes in stem cutin monomer content in the acbp1 mutant suggest that AtACBP1 participates in stem cutin synthesis (4). ACP, acyl carrier protein; LC-CoA, long-chain acyl-CoA; VLC-CoA, very-long-chain acyl-CoA; KCS, β-ketoacyl-CoA synthase; KCR, β-ketoacyl-CoA reductase; HCD, β-hydroxyacyl-CoA dehydratase; ECR, enoyl-CoA reductase; VLCFA, very-long-chain fatty acid; ER, endoplasmic reticulum; PM, plasma membrane; CW, cell wall.

Text mining of the figure suggests these Homo sapiens genes: TBCE, CYP2B6, CALD1, DIH1, CLEC4F
